Pathway figure: Pathomechanisms and clinical features of diabetic cardiomyopathy
Paper: Of mice and men: models and mechanisms of diabetic cardiomyopathy. Christian Riehle, et al. Basic Res Cardiol. 2019;114(1):2. PMC6244639, F1

Caption: Pathomechanisms and clinical features of diabetic cardiomyopathy. ↑ increased/↓ decreased relative to normal conditions; AGE, advanced glycation end products; AT1R, angiotensin II receptor type 1; ER, endoplasmic reticulum; FAO, fatty acid (FA) oxidation; FAT/CD36, fatty acid translocase; GLOX, glucose oxidation; HBP, hexosamine biosynthetic pathway; IR, insulin receptor; PDH, pyruvate dehydrogenase; PDK4, pyruvate dehydrogenase kinase 4; PPARα, peroxisome proliferator activated receptor α; PTM, posttranslational modification; RAAS, renin–angiotensin–aldosterone system; RAGE, receptor for advanced glycation end products; ROS, reactive oxygen species; TF, transcription factor; UDP-GlcNAc, uridine diphosphate-N-acetylglucosamine; β2AR, β2-adrenergic receptor
